HB-7, homeobox-leucine zipper protein HDG5 (Arabidopsis thaliana)

Lipid-related gene in the LIPID MAPS Proteome Database (LMP010480). Gene ID 834733. UniProt Q9FJS2.

Synonyms: HDG5; homeobox-7; HOMEODOMAIN GLABROUS 5; MQD22.1; MQD22_1
Alternate names: homeobox-leucine zipper protein HDG5
Function: Probable transcription factor. {ECO:0000250}.
Similarity: Belongs to the HD-ZIP homeobox family. Class IV subfamily. {ECO:0000305}.
Similarity: Contains 1 homeobox DNA-binding domain. {ECO:0000255 PROSITE-ProRule:PRU00108}.
Similarity: Contains 1 START domain. {ECO:0000255 PROSITE- ProRule:PRU00197}.
Subcellular Location: Nucleus {ECO:0000305}.
Tissue Specificity: Expressed in shoot apical meristem (SAM) with higher levels in L1 cells and the epidermal layer of young leaves. Expressed in the L1 of apical inflorescence meristems, early flower primordia, carpel and stamen filament epidermis, ovule primordia, nucellus and chalaze. {ECO:0000269 PubMed:16778018}.
GO function: lipid binding (IEA); sequence-specific DNA binding (IEA)
GO process: regulation of transcription, DNA-templated (IEA); transcription, DNA-templated (IEA)
GO component: nucleus (IEA)
Domains: Homeobox domain; Homeobox, conserved site; Homeodomain-like; START_lipid-bd_dom